Diazepam
Pan troglodytes, Comparative Toxicogenomics Database, MeSH D003975

Interactions in context:
- Diazepam inhibits the reaction [CYP3A4 protein results in increased oxidation of 7-benzyloxy-4-trifluoromethylcoumarin] (PMID 19299527)
